Pathway figure: Illustration of the complement system pathways, mechanisms of activation, and terminal outcomes
Paper: The amphibian complement system and chytridiomycosis. Keely M. Rodriguez, et al. J Exp Zool A Ecol Integr Physiol. 2020 Dec 1;333(10):706-719. PMC7821119, F2
Candidate Homo sapiens genes, from OCR of the figure and alias matching: C1QB, C1R, C1QA, C1QC, C1S, MASP1, C3

Caption: Illustration of the complement system pathways, mechanisms of activation, and terminal outcomes. The classical pathway is triggered when an antigen‐presenting cell (e.g., a phagocyte) engulfs a pathogen and presents the pathogenic antigen on the extracellular surface (1). The C1 protein is activated after binding to an antigen/antibody complex on the antigen‐presenting cell (2). C1 goes through a series of binding and cleaving events with other complement components to form C3‐convertase. In the lectin pathway, free mannose‐binding lectins (MBLs) bind with a serine protease to create MBL associated serine proteases (MASPs) (1). MASPs exist as zymogens in the bloodstream and function similarly to C1 in the classical pathway. The lectin pathway is triggered when MBL binds to mannose and other carbohydrates found on the pathogen cell surface which activates the MASP (2). MASP will cleave complement proteins C2 and C4 into fragments which then bind with each other to form C3‐convertase (3). In the alternative pathway, free C3b proteins are held in an inactive state by inhibitory factor proteins that prevent complement components from attacking host cells and eliciting an autoimmune response (1). When C3b encounters a pathogen, it binds directly to pathogen‐associated molecular patterns (PAMPs) on the pathogen surface (2). The binding of C3b to a pathogen surface makes it available to the complement protein, Factor B (3). C3b and Factor B, (C3bBb), function as a C3‐convertase. Created using Servier Medical Art licensed under a Creative Commons Attribution 3.0 Unported License [Color figure can be viewed at wileyonlinelibrary.com]
